A human disease entry

## Genes
- LIPT2 (lipoyl(octanoyl) transferase 2)

## Pathways
- Lipoic acid metabolism (hsa00785)
- Biosynthesis of cofactors (hsa01240)

## Networks
- Lipoic acid metabolism (nt06032)

This disease is Neonatal severe encephalopathy with lactic acidosis and brain abnormalities.
KEGG disease H02518
Category: Inherited metabolic disorder

Neonatal severe encephalopathy with lactic acidosis and brain abnormalities (NELABA) is characterized by neonatal-onset encephalopathy, metabolic features including lactic acidosis, and brain abnormalities including cerebral atrophy, cysts, and white matter abnormalities. Mutations in the lipoyl transferase 2 gene (LIPT2) have been identified in patients with NELABA. LIPT2 is essential in the maturation of lipoic acid which acts as a cofactor for mitochondrial enzymes.

## Classification
- Human diseases in ICD-11 classification > 05 Endocrine, nutritional or metabolic diseases > Metabolic disorders > Inborn errors of metabolism > 5C53  Inborn errors of energy metabolism
- Pathway-based classification of diseases > Cofactor/vitamin metabolism > nt06032  Lipoic acid metabolism

## Cross-references
- ICD-11: 5C53.Y
- OMIM: 617668

## References
- Habarou F et al. Biallelic Mutations in LIPT2 Cause a Mitochondrial Lipoylation Defect Associated with Severe Neonatal Encephalopathy. Am J Hum Genet 101:283-290 (2017) doi:10.1016/j.ajhg.2017.07.001
